Relations of Homo sapiens YTHDF1 in Comparative Toxicogenomics Database, through Pathway Commons

YTHDF1 is affected by (-)-epigallocatechin 3-gallate [PMID 22079256]; 17beta-hydroxy-17-methylestra-4,9,11-trien-3-one [PMID 17010196]; 2,3,7,8-tetrachlorodibenzodioxine [PMID 21570461, 22574217]; Arsenic [PMID 35363433]; FR900359 [PMID 37730182]; aristolochic acid A [PMID 33212167]; atrazine [PMID 22378314]; benzo[a]pyrene [PMID 27901495]; bisphenol A [PMID 21786754, 30903817, 32143076]; coumarin [PMID 35688186]; dicrotophos [PMID 28302478]; ethylbenzene [PMID 33438815]; fumonisin B1 [PMID 33496827]; hydralazine [PMID 17183730]; paracetamol [PMID 22230336]; potassium chromate [PMID 22079256]; ribonucleotide; rotenone [PMID 33512557]; sunitinib [PMID 31533062]; toluene [PMID 33438815]; urethane [PMID 28818685]; valproic acid [PMID 17183730, 23179753]; xylene [PMID 33438815].